EC 3.2.1.4: cellulase (BRENDA) (part 23 of 49)
Reaction: endohydrolysis of (1->4)-beta-D-glucosidic linkages in cellulose, lichenin and cereal beta-D-glucans

Function (continued):
- physiological function (Paenibacillus sp. strain CAA11 secretes cellulolytic enzymes by its own secretion system and produces ethanol as well as short-chain organic acids (formic acid, acetic acid, lactic acid) from cellulose with rel. low activity); Paenibacillus sp. CAA11 [Kim 2018]
- physiological function (ball-milled crude cellulosics, such as newsprint, de-inked newsprint, glossy writing paper, toilet paper and beech sawdust are substantially solubilised by extracellular cellulases within 110 h of growth. The type of crude cellulosic material greatly influences the pattern of enzyme production. Growth on carboxymethyl cellulose medium is accompanied by high endoglucanase (EC 3.2.1.4) activity. The cellulase complex e.g. exo-/3-1,4-glucanase (EC 3.2.1.-); endo-/3-1,4-glucanase (EC 3.2.1.4) and 8-glucosidase (EC 3.2.1.21) displays quite different properties depending on whether it is formed on low or highly substituted carboxymethyl cellulose); Aspergillus fumigatus [Vandamme 1982]
- physiological function (cellulase 12A degrades cellulose molecules into smaller fragments, facilitating further utilization of the carbohydrate); Thermotoga maritima [Cheng 2011]
- physiological function (deletion of isoform Cel9C causes a modest decrease in cellulose utilization. Cells of a mutant lacking both isoforms Cel5B and Cel9C are completely deficient in growth on cellulose); Cytophaga hutchinsonii [Zhu 2016]
- physiological function (endo-beta-glucanases (E.C. 3.2.1.4) are able to cleave the cellulosic structure in internal sites, generating a large number of ends where exo-beta-glucanases (E.C. 3.2.1.91 and EC 3.2.1.176) are able to act on degrading the reducing and non-reducing ends of cellulose to small glucose oligomers (cellobiose and cellodextrins), which in turn are hydrolyzed to single glucose units by enzymes denominated by beta-glycosidases (E.C. 3.2.1.21)); Bacillus sp. SR22 [Dos Santos 2018]
- physiological function (endoglucanases randomly hydrolyze the internal beta-1,4-glycosidic linkages of cellulose into cellooligosaccharides to facilitate subsequent processes); Fomitopsis palustris [Cha 2018]
- physiological function (enzyme is is secreted into rice plants by Nilaparvata lugens. Silencing EG1 decreases the capacity of Nilaparvata lugens to reach the phloem and reduces its food intake, mass, survival, and fecundity on rice plants. EG1 silencing has only a small effect on the survival rate of Nilaparvata lugens raised on artificial diet. EG1 secreted by Nilaparvata lugens does not elicit the production of salicylic acid, jasmonic acid, and jasmonoyl-isoleucine in rice); Nilaparvata lugens [Ji 2017]
- physiological function (for cellulose degradation, cellulase is an important enzyme for the first degradation step from cellulose to cellobiose); Reticulitermes speratus [Shimada 2010]
- physiological function (highest production of enzyme is obtained with cotton seed as the carbon source and peptone as the nitrogen source in submerged fermentation); Aspergillus fumigatus [Cherian 2015]
- physiological function (in solid state fermentation using lignocellulosic materials as substrates, Myceliophthora thermophila JCP 1-4 is the best producer of endoglucanase (357,51 U/g), beta-glucosidase (45.42 U/g), xylanase (93,11 U/g) and avicelase (3.58 U/g) among the strain tested); Thermothelomyces thermophilus [de Cassia Pereira 2015]
- physiological function (model of synergistic cooperation between endocellulase Cel9A and exocellulase Cel48a. Endocellulase Cel9A is most effective on fresh bacterial cellulose with a presumably uniform surface at the molecular level. Its processive activity likely erodes the surface and thus reduces its own activity. Cel48A is able to hydrolyze the Cel9A-modified substrate efficiently and replenish the uniform surface required by Cel9A, creating a feedback mechanism); Thermobifida fusca [Kostylev 2014]
- physiological function (of the different carbon sources tested, rice straw induces maximal levels of cellulase. The addition of ethanol (1%, v/v) results in 8fold increased expression of endoglucanase. The expression profiles of different components of cellulase complex are coregulated in Mycothermus thermophilus); Mycothermus thermophilus [Kaur 2006]
- physiological function (recombinant expression in tobacco leaf. Activity ranges from 92 to 488 nmol 4-methylumbelliferyl-beta-D-cellobioside/min/mg, the morphology and growth behavior of the transgenic plants are not different to those of wild-type plants); Saccharolobus solfataricus [Klose 2012]
- physiological function (strain is able to grow in cellulosic agricultural waste as a sole carbon source and shows highest cellulase activity of 120 U/ml when grown on LB medium); Acinetobacter sp. KKU44 [Poomai 2014]
- physiological function (strain produces 54 U/g of carboxymethylcellulase in medium composed of a sugarcane bagasse and wheat bran mixture in 192 h of fermentation); Aspergillus fumigatus, Thermothelomyces thermophilus [Moretti 2012]
- physiological function (the GH6 endoglucanase mgCel6A is a thermostable cellulase with activity on an industrial cellulosic substrate (sulfite-pulped Norway spruce) and a glucomannanase side activity); uncultured bacterium [Jensen 2018]
- physiological function (the enzyme is responsible for the main cellulase activity of Sulfolobus solfataricus); Saccharolobus solfataricus [Girfoglio 2012]
- physiological function strain produces considerable amounts of extracellular hydrolytic enzymes on lignocellulosic substrates at 55°C incubated for 8 days in 150 ml shake flask experiments. The maximum enzyme activities on wheat straw and guayule bagasse are: xylanase 130.1 U/mg, inulinase 34.1 U/mg, carboxymethylcellulase 4.8 U/mg, filter paper assay (FPase) 5.5 FPU/g and pectinase 3.2 U/mg, respectively; Thermomyces lanuginosus [Sikandar 2017]

Expression:
- endo-beta-1,4-glucanase activities after growth on wheat straw, wheat bran and corn straw are 2.51, 1.62 and 5.10 U/ml; Thermochaetoides thermophila [Raza 2009]
- enzyme production is maximal on wheat bran fed with 20% inoculum, at initial pH 5, 45°C and moisture ratio 1:3. The supplementation of wheat bran with yeast extract, Tween-80 and glycine further improves enzyme titres; Thermoascus aurantiacus [Jain 2015a]
- expression upon supplementation of medium with 1% (w/v) wheat bran; Ganoderma lucidum [Manavalan 2015]
- extracellular cellulase is expressed from the early-exponential phase (4 h) and reaches a maximum level during the stationary phase of bacterial growth (20 h); Gracilibacillus sp. [Yu 2015]
- growth on methyl cellulose supports the highest yield of beta-glucosidase (177.5 U/mg) at pH 6.0 and 30°C at 96 h of fermentation with liberation of 2.121 micromol/ml glucose; Fusarium oxysporum [Olajuyigbe 2016]
- highest expression occurs after 4 days of induction using 25 M/l methanol at 30°C when the yeast cells are cultured in a YPL medium; Trichoderma asperellum [Loc 2016]
- in regulator cre1-silenced strain C88, the filter paper hydrolyzing activity and beta-1,4-endoglucanase activity are 3.76-, and 1.31fold higher, respectively, than those in the parental strain when the strains are cultured in inducing medium for 6 days. The activities of beta-1,4-exoglucanase and cellobiase are 2.64-, and 5.59fold higher, respectively, than those in the parental strain when the strains are cultured for 5 days; Thermothelomyces thermophilus [Yang 2015]
- maximum cellulase production upon growth on sugarcane baggase used as agro-waste carbon source; Bacillus vallismortis [Gaur 2015]
- maximum endoglucanase production is observed after 72 h at 55°C, pH 5.5, and 70% moisture level. Addition of 0.3% of fructose, peptone, and Tween-80 further enhances the production of endoglucanase; Aspergillus fumigatus [Mehboob 2014]
- optimized conditions for production of filter paper exocellulase and endocellulase in conical flasks are moisture content 68.6 weight% and soybean bran concentration 0.9 weight%; Trichoderma reesei [Gasparotto 2015]
- production of cellulolytic enzymes is supported maximally on wheat bran fed with 20 % inoculum, at initial pH 5, temperature 45°C and moisture ratio 1:3. The supplementation of wheat bran with yeast extract, Tween-80 and glycine further improves enzyme titres; Thermoascus aurantiacus [Jain 2015b]
- strain can grow and produce cellulases in the range of 35 to 55°C although 40 to 50°C seems to favor growth and cellulase production; Mycothermus thermophilus [Arifoglu 2000]
- the number of workers in the colony influences the cellulase gene expression in alates and primary reproductives, queens and kings, in asscoiation with development of of vitellogenic ovarioles and testis, overview; Reticulitermes speratus [Shimada 2010]
- down-regulated (expression is repressed by glucose); Trichoderma atroviride [Huang 2017]
- up-regulated (L-sorbose induces the enzyme in strain PC-3-7); Trichoderma reesei [Rahman 2009a]
- up-regulated (a medium based on starch casein minerals containing carboxymethyl cellulose and beef extract supports enhanced cellulase production); Streptomyces sp. [Budihal 2016]
- up-regulated (expression is induced by microcrystalline cellulose, bran, carboxymethyl cellulose, rice straw, and corn stalk); Trichoderma atroviride [Huang 2017]
- up-regulated (expression is induced in presence of carboxymethyl cellulose); Gracilibacillus sp. [Yu 2015]
- up-regulated (expression is markedly induced by growth on amorphous polysaccharides such as alkali-treated bagasse and xylan); Thermoascus aurantiacus [Kawamori 1987]
- up-regulated (extracellular endo-beta-1,4-glucanase isozyme Endo1 is induced by carboxymethyl cellulose); Sclerotinia sclerotiorum [Chahed 2014]
- up-regulated (extracellular endo-beta-1,4-glucanase isozyme Endo2 is induced by carboxymethyl cellulose); Sclerotinia sclerotiorum [Chahed 2014]
- up-regulated (highest expression at 50°C when cultivated on wheat bran); Humicola insolens [Hayashida 1980]
- up-regulated (production of xylanase and cellulases under solid state fermentation using a carbon source a mixture (5.0 g) (1:1 w/w) of wheat bran and sugar cane bagasse); Aspergillus fumigatus, Thermothelomyces thermophilus [Moretti 2012]
- up-regulated (yeast extract stimulates enzyme production); Thermoascus aurantiacus [Jain 2015a]

Localisation:
- cell bound (cellulase C); Pseudomonas fluorescens [Yamane 1970]
- cell surface; Ruminococcus albus [Ohara 2000]
- cell wall (bound to); Populus x canadensis [Ohmiya 1995]
- cellulosome; Acetivibrio thermocellus [Ahmed 2009]
- cellulosome (extracellular organelle); Orpinomyces sp. PC-2 [Ljungdahl 2008]
- cellulosome Salinivibrio sp. NTU-05 [Wang 2009b]
- extracellular; Rasamsonia emersonii, Trichoderma reesei, Coniophora cerebella, Lenzites trabea, Melanocarpus albomyces, Volvariella volvacea, Bacillus sp. (in: Bacteria), Pseudoalteromonas sp., Trichoderma longibrachiatum, Aspergillus oryzae, Marinobacter sp., Thermobifida fusca, Bacillus subtilis, Trichoderma harzianum, Saccharolobus solfataricus, Haloarcula sp., Bacillus mycoides, Bacillus pumilus, Sclerotinia sclerotiorum, Gracilibacillus sp., Trichoderma koningii, uncultured bacterium, Neurospora crassa, Aspergillus sp., Penicillium sp., Exophiala sp., Phanerodontia chrysosporium, Cladosporium sp., Alternaria sp., Aureobasidium sp., Chloridium sp., Trichoderma sp., Phoma sp., Postia placenta, Bipolaris sp., Epicoccum sp., Dothideomycetes sp., Microdochium sp., Nigrospora sp., Arthrinium sp., Cephalosporium sp., Sporothrix sp., Minimidochium sp. TMS-2011, Cordyceps sp., Thermothelomyces thermophilus, Aspergillus versicolor, Sporotrichum pulverulentum, Aspergillus wentii, Thermoascus aurantiacus, Thermochaetoides thermophila, Thermothielavioides terrestris, Thermomyces lanuginosus, Aspergillus fumigatus, Xanthomonas campestris pv. campestris, Paenibacillus sp. Y2, Citrobacter farmeri, Nilaparvata lugens, Thermobia domestica, Ctenolepisma longicaudatum [Coughlan 1988b, Montenecourt 1983, Goksoyr 1980, Herr 1978, Miettinen-Oinonen 2004a, Ding 2001, Mawadza 2000, Zeng 2006, Saad 2004, Javed 2008, Saleem 2008, Shanmughapriya 2009, Deng 2010, Begum 2009, Yang 2010, Colussi 2010, Girfoglio 2012, Huang 2005a, Li 2013a, Li 2013b, Balasubramanian 2012, Balasubramanian 2014, Deka 2013, Chahed 2014, Qi 2014]
- extracellular; further papers [Yu 2015, Ge 2015, Zhao 2015, Shrestha 2015, Roy 1990, Kvesitadze 1986, Kawamori 1987, Ganju 1989, Latif 1994, Margaritis 1981, Breuil 1986, Li 2003b, Miettinen-Oinonen 2004b, Sikandar 2017, Vandamme 1982, Rosseto 2016, Lee 2017, Bai 2016, Ji 2017, Pothula 2019]
- extracellular (CenA); Cellulomonas fimi [Cockburn 2010]
- extracellular (concentrated extracellularly on the inner surface of the young wall, 1,4-beta-glucanase II); Pisum sativum [MacLachlan 1988]
- extracellular (endoglucanase C2 and C3); Acetivibrio cellulolyticus [Robson 1989]
- extracellular (presence of a signal peptide); Saccharolobus solfataricus [Huang 2005b]
- extracellular (the N-terminal 19 amino acids are predicted to be a signal peptide); Stegonsporium opalus [Zheng 2018]
- extracellular (the enzyme contains a signal peptide and is secreted); uncultured archaeon [Suleiman 2019]
- extracellular (the enzyme is secreted); Cellulomonas fimi, Bacillus subtilis, Paenibacillus sp. CAA11, Bacillus sp. SR22, Volvariella volvacea [Saxena 2018, Kim 2018, Dos Santos 2018, Li 2018c]
- membrane; Pyrococcus horikoshii [Kim 2011a]
- membrane (membrane-bound cellulase); Phaseolus vulgaris [Durbin 1988]
- membrane (recombinant enzyme, membrane of Escherichia coli); Fibrobacter succinogenes [Forano 1994]
- membrane (wild-type enzyme is anchored to membrane); Brassica napus [Molhoj 2001]
- periplasm (isoforms Cel5A, Cel9A, Cel9B, Cel9D, and Cel9E are secreted across the outer membrane by the type IX secretion system); Cytophaga hutchinsonii [Zhu 2016]
- plasma membrane; Saccharolobus solfataricus [Maurelli 2008]
- soluble (the N-terminally truncated mutant DELTA1-90 is expressed as a soluble protein in Pichia pastoris); Brassica napus [Molhoj 2001]

References:
[Forano 1994] Forano, E.; Broussolle, V.; Gaudet, G.; Bryant, J.A. Molecular cloning, expression, and characterization of a new endoglucanase gene from Fibrobacter succinogenes S85 (1994), Curr. Microbiol., 28, 7-14.
[Robson 1989] Robson, L.M.; Chambliss, G.H. Cellulases of bacterial origin (1989), Enzyme Microb. Technol., 11, 626-644.
[MacLachlan 1988] MacLachlan, G. beta-Glucanases from Pisum sativum (1988), Methods Enzymol., 160, 382-391.
[Coughlan 1988b] Coughlan, M.P.; Moloney, A.P. Isolation of 1,4-beta-D-glucan 4-glucanohydrolase of Talaromyces emersonii (1988), Methods Enzymol., 160, 363-368.
[Durbin 1988] Durbin, M.L.; Lewis, L.N. Cellulases in Phaseolus vulgaris (1988), Methods Enzymol., 160, 342-351.
[Montenecourt 1983] Montenecourt, B.S. Trichoderma reesei cellulases (1983), Trends Biotechnol., 1, 156-161.
[Goksoyr 1980] Goksoyr, J.; Eriksen, J. Cellulases (1980), Econ. Microbiol., 5, 283-330.
[Herr 1978] Herr, D.; Baumer, F.; Dellweg, H. Purification and properties of an extracellular endo-1,4-beta-glucanase from Lenzites trabea (1978), Arch. Microbiol., 117, 287-292.
[Yamane 1970] Yamane, K.; Suzuki, H.; Nisizawa, K. Purification and properties of extracellular and cell-bound cellulase components of Pseudomonas fluorescens var. cellulosa (1970), J. Biochem., 67, 19-35.
[Ohmiya 1995] Ohmiya, Y.; Takeda, T.; Nakamura, S.; Sakai, F.; Hayashi, T. Purification and properties of a wall-bound endo-1,4-beta-glucanase from suspension-cultured poplar cells (1995), Plant Cell Physiol., 36, 607-614.
[Ohara 2000] Ohara, H.; Noguchi, J.; Karita, S.; Kimura, T.; Sakka, K.; Ohmiya, K. Sequence of egV and properties of EgV, a Ruminococcus albus endoglucanase containing a dockerin domain (2000), Biosci. Biotechnol. Biochem., 64, 80-88.
[Miettinen-Oinonen 2004a] Miettinen-Oinonen, A.; Londesborough, J.; Joutsjoki, V.; Lantto, R.; Vehmaanpera, J. Three cellulases from Melanocarpus albomyces for textile treatment at neutral pH (2004), Enzyme Microb. Technol., 34, 332-341.
[Ding 2001] Ding, S.J.; Ge, W.; Buswell, J.A. Endoglucanase I from the edible straw mushroom,Volvariella volvacea: purification, characterization, cloning and expression (2001), Eur. J. Biochem., 268, 5687-5695.
[Mawadza 2000] Mawadza, C.; Hatti-Kaul, R.; Zvauya, R.; Mattiasson, B. Purification and characterization of cellulases produced by two Bacillus strains (2000), J. Biotechnol., 83, 177-187.
[Molhoj 2001] Molhoj, M.; Ulvskov, P.; Dal Degan, F. Characterization of a functional soluble form of a Brassica napus membrane-anchored endo-1,4-beta-glucanase heterologously expressed in Pichia pastoris (2001), Plant Physiol., 127, 674-684.
[Zeng 2006] Zeng, R.; Xiong, P.; Wen, J. Characterization and gene cloning of a cold-active cellulase from a deep-sea psychrotrophic bacterium Pseudoalteromonas sp. DY3 (2006), Extremophiles, 10, 79-82.
[Saad 2004] Saad, R.R.; Fawzi, E.M. Purification and some properties of an extracellular 1,4-beta-endoglucanase from Trichoderma longibrachiatum (2004), New Egypt. J. Microbiol., 8, 1-9.
[Ljungdahl 2008] Ljungdahl, L.G. The cellulase/hemicellulase system of the anaerobic fungus Orpinomyces PC-2 and aspects of its applied use (2008), Ann. N. Y. Acad. Sci., 1125, 308-321.
[Javed 2008] Javed, M.R.; Rashid, M.H.; Nadeem, H.; Riaz, M.; Perveen, R. Catalytic and Thermodynamic Characterization of Endoglucanase (CMCase) from Aspergillus oryzae cmc-1 (2008), Appl. Biochem. Biotechnol., 157, 483-497.
[Maurelli 2008] Maurelli, L.; Giovane, A.; Esposito, A.; Moracci, M.; Fiume, I.; Rossi, M.; Morana, A. Evidence that the xylanase activity from Sulfolobus solfataricus Oalpha is encoded by the endoglucanase precursor gene (sso1354) and characterization of the associated cellulase activity (2008), Extremophiles, 12, 689-700.
[Saleem 2008] Saleem, M.; Akhtar, M.S.; Yasmin, R.; Zahid, M.; Malik, N.N.; Afzal, M.; Rajoka, M.I. Production, purification and characterization of beta-1,4-endoglucanase from a novel bacterial strain CTP-09 of a Bacillus sp (2008), Protein Pept. Lett., 15, 402-410.
[Shanmughapriya 2009] Shanmughapriya, S.; Kiran, G.S.; Selvin, J.; Thomas, T.A.; Rani, C. Optimization, purification, and characterization of extracellular mesophilic alkaline cellulase from sponge-associated Marinobacter sp. MSI032 (2009), Appl. Biochem. Biotechnol., 162, 625-640.
[Rahman 2009a] Rahman, Z.; Shida, Y.; Furukawa, T.; Suzuki, Y.; Okada, H.; Ogasawara, W.; Morikawa, Y. Evaluation and characterization of Trichoderma reesei cellulase and xylanase promoters (2009), Appl. Microbiol. Biotechnol., 82, 899-908.
[Deng 2010] Deng, Y.; Fong, S.S. Influence of culture aeration on the cellulase activity of Thermobifida fusca (2010), Appl. Microbiol. Biotechnol., 85, 965-974.
[Cockburn 2010] Cockburn, D.W.; Vandenende, C.; Clarke, A.J. Modulating the pH-activity profile of cellulase by substitution: replacing the general base catalyst aspartate with cysteinesulfinate in cellulase A from Cellulomonas fimi (2010), Biochemistry, 49, 2042-2050.
[Ahmed 2009] Ahmed, S.; Deka, D.; Jawed, M.; Goyal, D.; Fontes, C.; Goyal, A. Biochemical characterization of a recombinant derivative (CtLic26A-Cel5) of a cellulosomal cellulase from Clostridium thermocellum (2009), Curr. Trends Biotechnol. Pharm., 3, 56-63.
[Wang 2009b] Wang, C.; Hsieh, Y.; Ng, C.; Chan, H.; Lin, H.; Tzeng, W.; Shyu, Y. Purification and characterization of a novel halostable cellulase from Salinivibrio sp. strain NTU-05 (2009), Enzyme Microb. Technol., 44, 373-379.
[Begum 2009] Begum, F.; Absar, N.; Alam, M. Purification and characterization of extracellular cellulase from A. oryzae ITCC-4857.01 (2009), J. Appl. Sci. Res., 5, 1646-1651.
[Shimada 2010] Shimada, K.; Maekawa, K. Changes in endogenous cellulase gene expression levels and reproductive characteristics of primary and secondary reproductives with colony development of the termite Reticulitermes speratus (Isoptera: Rhinotermitidae) (2010), J. Insect Physiol., 56, 1118-1124.
[Yang 2010] Yang, D.; Weng, H.; Wang, M.; Xu, W.; Li, Y.; Yang, H. Cloning and expression of a novel thermostable cellulase from newly isolated Bacillus subtilis strain I15 (2010), Mol. Biol. Rep., 37, 1923-1929.
[Colussi 2010] Colussi, F.; Textor, L.C.; Serpa, V.; Maeda, R.N.; Pereira, N.; Polikarpov, I. Purification, crystallization and preliminary crystallographic analysis of the catalytic domain of the extracellular cellulase CBHI from Trichoderma harzianum (2010), Acta Crystallogr. Sect. F, 66, 1041-1044.
[Kim 2011a] Kim, H.W.; Ishikawa, K. Functional analysis of hyperthermophilic endocellulase from Pyrococcus horikoshii by crystallographic snapshots (2011), Biochem. J., 437, 223-230.
[Cheng 2011] Cheng, Y.; Ko, T.; Wu, T.; Ma, Y.; Huang, C.; Lai, H.; Wang, A.; Liu, J.; Guo, R. Crystal structure and substrate-binding mode of cellulase 12A from Thermotoga maritima (2011), Proteins, 79, 1193-1204.
[Girfoglio 2012] Girfoglio, M.; Rossi, M.; Cannio, R. Cellulose degradation by Sulfolobus solfataricus requires a cell-anchored endo-beta-1-4-glucanase (2012), J. Bacteriol., 194, 5091-5100.
[Huang 2005a] Huang, Y.; Krauss, G.; Cottaz, S.; Driguez, H.; Lipps, G. A highly acid-stable and thermostable endo-beta-glucanase from the thermoacidophilic archaeon Sulfolobus solfataricus (2005), Biochem. J., 385, 581-588.
[Klose 2012] Klose, H.; Röder, J.; Girfoglio, M.; Fischer, R.; Commandeur, U. Hyperthermophilic endoglucanase for in planta lignocellulose conversion (2012), Biotechnol. Biofuels, 5, 63.
[Li 2013a] Li, X.; Yu, H.Y. Characterization of a halostable endoglucanase with organic solvent-tolerant property from Haloarcula sp. G10 (2013), Int. J. Biol. Macromol., 62, 101-106.
[Li 2013b] Li, X.; Yu, H.Y. Halostable cellulase with organic solvent tolerance from Haloarcula sp. LLSG7 and its application in bioethanol fermentation using agricultural wastes (2013), J. Ind. Microbiol. Biotechnol., 40, 1357-1365.
[Balasubramanian 2012] Balasubramanian, N.; Toubarro, D.; Teixeira, M.; Simos, N. Purification and biochemical characterization of a novel thermo-stable carboxymethyl cellulase from Azorean isolate Bacillus mycoides S122C (2012), Appl. Biochem. Biotechnol., 168, 2191-2204.
[Balasubramanian 2014] Balasubramanian, N.; Simoes, N. Bacillus pumilus S124A carboxymethyl cellulase; a thermo stable enzyme with a wide substrate spectrum utility (2014), Int. J. Biol. Macromol., 67, 132-139.
[Deka 2013] Deka, D.; Jawed, M.; Goyal, A. Purification and characterization of an alkaline cellulase produced by Bacillus subtilis (AS3) (2013), Prep. Biochem. Biotechnol., 43, 256-270.
[Chahed 2014] Chahed, H.; Ezzine, A.; Mlouka, A.B.; Hardouin, J.; Jouenne, T.; Marzouki, M.N. Biochemical characterization, molecular cloning, and structural modeling of an interesting beta-1,4-glucanase from Sclerotinia sclerotiorum (2014), Mol. Biotechnol., 56, 340-350.
[Poomai 2014] Poomai, N.; Siripornadulsil, W.; Siripornadulsil, S. Cellulase enzyme production from agricultural waste by Acinetobacter sp. KKU44 (2014), Adv. Mater. Res., 931-932, 1106-1110.
[Mehboob 2014] Mehboob, N.; Asad, M.J.; Asgher, M.; Gulfraz, M.; Mukhtar, T.; Mahmood, R.T. Exploring thermophilic cellulolytic enzyme production potential of Aspergillus fumigatus by the solid-state fermentation of wheat straw (2014), Appl. Biochem. Biotechnol., 172, 3646-3655.
[Gasparotto 2015] Gasparotto, J.M.; Werle, L.B.; Foletto, E.L.; Kuhn, R.C.; Jahn, S.L.; Mazutti, M.A. Production of cellulolytic enzymes and application of crude enzymatic extract for saccharification of lignocellulosic biomass (2015), Appl. Biochem. Biotechnol., 175, 560-572.
[Kostylev 2014] Kostylev, M.; Wilson, D. A distinct model of synergism between a processive endocellulase (TfCel9A) and an exocellulase (TfCel48A) from Thermobifida fusca (2014), Appl. Environ. Microbiol., 80, 339-344.
[Qi 2014] Qi, F.; Zhang, W.; Zhang, F.; Chen, G.; Liu, W Deciphering the effect of the different N-glycosylation sites on the secretion, activity, and stability of cellobiohydrolase I from Trichoderma reesei (2014), Appl. Environ. Microbiol., 80, 3962-3971.
[Olajuyigbe 2016] Olajuyigbe, F.; Nlekerem, C.; Ogunyewo, O. Production and characterization of highly thermostable beta-glucosidase during the biodegradation of methyl cellulose by Fusarium oxysporum (2016), Biochem. Res. Int., 2016, 3978124.
[Yu 2015] Yu, H.; Li, X. Alkali-stable cellulase from a halophilic isolate, Gracilibacillus sp. SK1 and its application in lignocellulosic saccharification for ethanol production (2015), Biomass Bioenergy, 81, 19-25.
[Jain 2015a] Jain, K.K.; Bhanja Dey, T.; Kumar, S.; Kuhad, R.C. Production of thermostable hydrolases (cellulases and xylanase) from Thermoascus aurantiacus RCKK: a potential fungus (2015), Bioprocess Biosyst. Eng., 38, 787-796.
[Budihal 2016] Budihal, S.R.; Agsar, D.; Patil, S.R. Enhanced production and application of acidothermophilic Streptomyces cellulase (2016), Biores. Technol., 200, 706-712.
[Gaur 2015] Gaur, R.; Tiwari, S. Isolation, production, purification and characterization of an organic-solvent-thermostable alkalophilic cellulase from Bacillus vallismortis RG-07 (2015), BMC Biotechnol., 15, 19.
[Cherian 2015] Cherian, E.; Kalpana, R.; Jayalakshmi, E. Producton of cellulase by Aspergillus fumigatus JCF using agro-based cellulosic waste and its usage in bioethanol synthesis (2015), Int. J. Energy Technol. Policy, 11, 294-302.
[Manavalan 2015] Manavalan, T.; Manavalan, A.; Thangavelu, K.P.; Heese, K. Characterization of a novel endoglucanase from Ganoderma lucidum (2015), J. Basic Microbiol., 55, 761-771.
[Yang 2015] Yang, F.; Gong, Y.; Liu, G.; Zhao, S.; Wang, J. Enhancing cellulase production in thermophilic fungus Myceliophthora thermophila ATCC42464 by RNA interference of cre1 gene expression (2015), J. Microbiol. Biotechnol., 25, 1101-1107.
[Ge 2015] Ge, F.; Shi, B.; Tang, Y.; zhu, L.; Tao, Y. Isolation, purification, and enzymatic properties of cellulase system in mutant strain Trichoderma koningii SG0026 (2015), Mod. Food Sci. Technol., 31, 149-155.
[Zhao 2015] Zhao, C.; Lu, X.; Deng, Y.; Huang, Y.; Liu, B. Purification and characterization of thermostable cellulase from consortium XM70 in terrestrial hot spring with sugarcane bagasse (2015), Trop. J. Pharm. Res., 14, 591-598.
[Shrestha 2015] Shrestha, P.; Ibanez, A.B.; Bauer, S.; Glassman, S.I.; Szaro, T.M.; Bruns, T.D.; Taylor, J,W. Fungi isolated from Miscanthus and sugarcane: biomass conversion, fungal enzymes, and hydrolysis of plant cell wall polymers (2015), Biotechnol. Biofuels, 8, 38.
[Roy 1990] Roy, S. K.; S. K. Dey; S. K. Raha; Chakrabarty, S.L. Purification and properties of an extracellular endoglucanase from Myceliophthora thermophila D-14 (ATCC 48104) (1990), J. Gen. Microbiol., 136, 1967-1971.
[Kvesitadze 1986] Kvesitadze, G.; Gogilashvili, L.; Svanidze, R.; Buachidze, T.; Chirgadze, L.; Nizharadze, D. Exogenous cellulases of thermophilic micromycetes. II. Thermostability of enzyme preparations (1986), Acta Biotechnol., 6, 361-367 .
[Raza 2009] Raza, M.; Shafiq-Ur-Rehma, S. Production and characterization of endo-beta-1,4-glucanase from thermophilic fungus (2009), Afr. J. Biotechnol., 8, 3297-3302 .
[Hayashida 1980] Hayashida, S.; Yoshioka, H. Production and purification of thermostable cellulases from Humicola insolens YH-8 (1980), Agric. Biol. Chem., 44, 1721-1728 .
[Kawamori 1987] Kawamori, M.; Takayama, K.; Takasawa, S. Production of cellulases by a thermophilic fungus, Thermoascus aurantiacus a-131f (1987), Agric. Biol. Chem., 51, 647-654 .
[Huang 2005b] Huang, Y.; Krauss, G.; Cottaz, S.; Driguez, H.; Lipps, G. A highly acid-stable and thermostable endo-beta-glucanase from the thermoacidophilic archaeon Sulfolobus solfataricus (2005), Biochem. J., 15, 581-588 .
[Ganju 1989] Ganju, R.K.; Murthy, S.K.; Vithayathil, P.J. Purification and characterization of two cellobiohydrolases from Chaetomium thermophile var. coprophile (1989), Biochim. Biophys. Acta, 993, 266-274 .
[Jain 2015b] Jain, K.K.; Bhanja Dey, T.; Kumar, S.; Kuhad, R.C. Production of thermostable hydrolases (cellulases and xylanase) from Thermoascus aurantiacus RCKK a potential fungus (2015), Bioprocess Biosyst. Eng., 38, 787-796 .
[Latif 1994] Latif, F.; Ibrahim Rajoka, M.; Malik, K. Saccharification of Leptochloa fusca (kallar grass straw) using thermostable cellulases (1994), Biores. Technol., 50, 107-111 .
[Margaritis 1981] Margaritis, A.; Creese, E. Thermal stability characteristics of cellulase enzymes produced by Sporotrichum thermophile (1981), Biotechnol. Lett., 3, 471-476 .
[Breuil 1986] Breuil, C.; Wojtczak, G.; Saddler, J. Production and localization of cellulases and beta-glucosidase from the thermophilic fungus Thielavia terrestris (1986), Biotechnol. Lett., 8, 673-676 .
[Moretti 2012] Moretti, M.M.; Bocchini-Martins, D.A.; Silva, R.D.; Rodrigues, A.; Sette, L.D.; Gomes, E. Selection of thermophilic and thermotolerant fungi for the production of cellulases and xylanases under solid-state fermentation (2012), Braz. J. Microbiol., 43, 1062-1071 .
[Arifoglu 2000] Arifoglu, N.; Oegel, Z.B. Avicel-adsorbable endoglucanase production by the thermophilic fungus Scytalidium thermophilum type culture Torula thermophila (2000), Enzyme Microb. Technol., 27, 560-569 .
[Li 2003b] Li, D.; Lu, M.; Li, Y.; Lu, J. Purification and characterization of an endocellulase from the thermophilic fungus Chaetomium thermophilum CT2 (2003), Enzyme Microb. Technol., 33, 932-937 .
[Miettinen-Oinonen 2004b] Miettinen-Oinonen, A.; Londesborough, J.; Joutsjoki, V.; Lantto, R.; Vehmaanpera, J. Three cellulases from Melanocarpus albomyces for textile treatment at neutral pH (2004), Enzyme Microb. Technol., 34, 332-341 .
[Kaur 2006] Kaur, J.; Chadha, B.; Saini, H. Regulation of cellulase production in two thermophilic fungi Melanocarpus sp. MTCC 3922 and Scytalidium thermophilum MTCC 4520 (2006), Enzyme Microb. Technol., 38, 931-936 .
[Sikandar 2017] Sikandar, S.; Ujor, V.; Ezeji, T.; Rossington, J.; Michel, F.J.; McMahan, C.; Ali, N.; Cornish, K. Thermomyces lanuginosus STm A source of thermostable hydrolytic enzymes for novel application in extraction of high-quality natural rubber from Taraxacum kok-saghyz (Rubber dandelion) (2017), Ind. Crops Prod., 103, 161-168 .
[de Cassia Pereira 2015] de Cassia Pereira, J.; Paganini Marques, N.; Rodrigues, A.; Brito de Oliveira, T.; Boscolo, M.; da Silva, R.; Gomes, E.; Bocchini Martins, D.A. Thermophilic fungi as new sources for production of cellulases and xylanases with potential use in sugarcane bagasse saccharification (2015), J. Appl. Microbiol., 118, 928-939 .
[Vandamme 1982] Vandamme, E.J.; Logghe, J.; Geeraerts, H.A. Cellulase activity of a thermophilic Aspergillus fumigatus (Fresenius) strain (1982), J. Chem. Technol. Biotechnol., 32, 968-974 .
[Huang 2017] Huang, X.M.; Li, Q.Q.; Chen, X.L.; Fan, J.X.; Xu, X.H.; Sun, X.D.; Li, D.Y.; Zhao, H.X. Expression and characteristics of an endoglucanase from Trichoderma atroviride (TaEGII) in Saccharomyces cerevisiae (2017), Appl. Biochem. Biotechnol., 182, 1158-1170 .
[Zhu 2016] Zhu, Y.; Han, L.; Hefferon, K.L.; Silvaggi, N.R.; Wilson, D.B.; McBride, M.J. Periplasmic Cytophaga hutchinsonii endoglucanases are required for use of crystalline cellulose as the sole source of carbon and energy (2016), Appl. Environ. Microbiol., 82, 4835-4845 .
[Loc 2016] Loc, N.; Ngoc, L.; Quang, H.; Huy, N.; Luong, N. Cloning and expression of two genes coding endo-beta-1,4-glucanases from Trichoderma asperellum PQ34 in Pichia pastoris (2016), Chem. Papers, 70, 284-293 .
[Rosseto 2016] Rosseto, F.R.; Manzine, L.R.; de Oliveira Neto, M.; Polikarpov, I. Biophysical and biochemical studies of a major endoglucanase secreted by Xanthomonas campestris pv. campestris (2016), Enzyme Microb. Technol., 91, 1-7 .
[Lee 2017] Lee, J.; Seo, G.; An, S.; Kim, H. A cold-active acidophilic endoglucanase of Paenibacillus sp. Y2 isolated from soil in an alpine region (2017), J. Appl. Biol. Chem., 60, 257-263 .
[Bai 2016] Bai, X.; Yuan, X.; Wen, A.; Li, J.; Bai, Y.; Shao, T. Cloning, expression and characterization of a cold-adapted endo-1, 4-beta-glucanase from Citrobacter farmeri A1, a symbiotic bacterium of Reticulitermes labralis (2016), PeerJ, 2016, e2679 .
[Ji 2017] Ji, R.; Ye, W.; Chen, H.; Zeng, J.; Li, H.; Yu, H.; Li, J.; Lou, Y. A salivary endo-beta-1,4-glucanase acts as an effector that enables the brown planthopper to feed on rice (2017), Plant Physiol., 173, 1920-1932 .
[Zheng 2018] Zheng, F.; Vermaas, J.; Zheng, J.; Wang, Y.; Tu, T.; Wang, X.; Xie, X.; Yao, B.; Beckham, G.; Luo, H. Activity and thermostability of GH5 endoglucanase chimeras from mesophilic and thermophilic parents (2018), Appl. Environ. Microbiol., 85, e02079-18 .
[Cha 2018] Cha, J.H.; Yoon, J.J.; Cha, C.J. Functional characterization of a thermostable endoglucanase belonging to glycoside hydrolase family 45 from Fomitopsis palustris (2018), Appl. Microbiol. Biotechnol., 102, 6515-6523 .
[Suleiman 2019] Suleiman, M.; Schroeder, C.; Klippel, B.; Schaefers, C.; Krueger, A.; Antranikian, G. Extremely thermoactive archaeal endoglucanase from a shallow marine hydrothermal vent from Vulcano Island (2019), Appl. Microbiol. Biotechnol., 103, 1267-1274 .
[Saxena 2018] Saxena, H.; Hsu, B.; de Asis, M.; Zierke, M.; Sim, L.; Withers, S.G.; Wakarchuk, W. Characterization of a thermostable endoglucanase from Cellulomonas fimi ATCC484 (2018), Biochem. Cell Biol., 96, 68-76 .
[Kim 2018] Kim, E.S.; Kim, B.S.; Kim, K.Y.; Woo, H.M.; Lee, S.M.; Um, Y. Aerobic and anaerobic cellulose utilization by Paenibacillus sp. CAA11 and enhancement of its cellulolytic ability by expressing a heterologous endoglucanase (2018), J. Biotechnol., 268, 21-27 .
[Dos Santos 2018] Dos Santos, Y.Q.; de Veras, B.O.; de Franca, A.F.J.; Gorlach-Lira, K.; Velasques, J.; Migliolo, L.; Dos Santos, E.A. A new salt-tolerant thermostable cellulase from a marine Bacillus sp. strain (2018), J. Microbiol. Biotechnol., 28, 1078-1085 .
[Jensen 2018] Jensen, M.S.; Fredriksen, L.; MacKenzie, A.K.; Pope, P.B.; Leiros, I.; Chylenski, P.; Williamson, A.K.; Christopeit, T.; Ostby, H.; Vaaje-Kolstad, G.; Eijsink, V.G.H. Discovery and characterization of a thermostable two-domain GH6 endoglucanase from a compost metagenome (2018), PLoS ONE, 13, e0197862 .
[Pothula 2019] Pothula, R.; Shirley, D.; Perera, O.P.; Klingeman, W.E.; Oppert, C.; Abdelgaffar, H.M.Y.; Johnson, B.R.; Jurat-Fuentes, J.L. The digestive system in Zygentoma as an insect model for high cellulase activity (2019), PLoS ONE, 14, e0212505 .
[Li 2018c] Li, L.; Huang, C.; Zhao, F.; Deng, T.; Lin, Y.; Zheng, S.; Liang, S.; Han, S. Improved production and characterization of Volvariella volvacea endoglucanase 1 expressed in Pichia pastoris (2018), Protein Expr. Purif., 152, 107-113 .